Text mining of the figure suggests these Homo sapiens genes: RHO, CDC42, RAC1, NDUFA13

Caption: Signaling pathway by which GUTK inhibited tumor metastasis in HCC (for abstract PS01-001).
Paper: The 5th Asia-Pacific Primary Liver Cancer Expert Meeting (APPLE 2014). Ann-Lii Cheng, et al. Liver Cancer. 2014 Oct;3(3-4):285-397. PMC4531432, Fig. 1
Pathway figure: Signaling pathway by which GUTK inhibited tumor metastasis in HCC (for abstract PS01-001)
